# 6-Acetophenazine-1-carboxylic acid
KEGG compound C12120
Also called: 6-Acetylphenazine-1-carboxylic acid

Properties:
* Formula: C15H10N2O3
* Exact mass: 266.0691
* Mol weight: 266.2515

Cross-references:
* PubChem: 14267
* ChEBI: 29501
* NIKKAJI: J1.149.377G
